Equation: succinyl-CoA + L-arginine = N(2)-succinyl-L-arginine + CoA + H(+)
Participants:
- succinyl-CoA [succinyl-CoA(5−)]: CHEBI:57292; formula C25H35N7O19P3S, charge -5; SMILES CC(C)(COP(=O)([O-])OP(=O)([O-])OC[C@H]1O[C@@H](n2cnc3c(N)ncnc32)[C@H](O)[C@@H]1OP(=O)([O-])[O-])[C@@H](O)C(=O)NCCC(=O)NCCSC(=O)CCC(=O)[O-]
- L-arginine [L-argininium(1+)]: CHEBI:32682; formula C6H15N4O2, charge 1; SMILES NC(=[NH2+])NCCC[C@H]([NH3+])C(=O)[O-]
- N(2)-succinyl-L-arginine [N2-(3-carboxylatopropionyl)-L-arginine(1−)]: CHEBI:58241; formula C10H17N4O5, charge -1; SMILES NC(=[NH2+])NCCC[C@H](NC(=O)CCC(=O)[O-])C(=O)[O-]
- CoA [coenzyme A(4−)]: CHEBI:57287; formula C21H32N7O16P3S, charge -4; SMILES CC(C)(COP(=O)([O-])OP(=O)([O-])OC[C@H]1O[C@@H](n2cnc3c(N)ncnc32)[C@H](O)[C@@H]1OP(=O)([O-])[O-])[C@@H](O)C(=O)NCCC(=O)NCCS
- H(+) [hydron]: CHEBI:15378; formula H, charge 1; SMILES [H+]
Reaction SMILES (left to right): CC(C)(COP(=O)([O-])OP(=O)([O-])OC[C@H]1O[C@@H](N2C=NC3=C2N=CN=C3N)[C@H](O)[C@@H]1OP(=O)([O-])[O-])[C@@H](O)C(=O)NCCC(=O)NCCSC(=O)CCC(=O)[O-].NC(=[NH2+])NCCC[C@H]([NH3+])C(=O)[O-]>>NC(=[NH2+])NCCC[C@H](NC(=O)CCC(=O)[O-])C(=O)[O-].CC(C)(COP(=O)([O-])OP(=O)([O-])OC[C@H]1O[C@@H](N2C=NC3=C2N=CN=C3N)[C@H](O)[C@@H]1OP(=O)([O-])[O-])[C@@H](O)C(=O)NCCC(=O)NCCS.[H+]
Status: approved, chemically balanced.

Enzymes curated in Swiss-Prot (53 proteins, 52 organisms):
- Citrobacter koseri (strain ATCC BAA-895 / CDC 4225-83 / SGSC4696): astA (A8AHD9; by sequence model)
- Enterobacter sp. (strain 638): astA (A4W9J6; by sequence model)
- Escherichia coli (strain 55989 / EAEC): astA (B7L6M1; by sequence model)
- Escherichia coli (strain ATCC 8739 / DSM 1576 / NBRC 3972 / NCIMB 8545 / WDCM 00012 / Crooks): astA (B1IPI3; by sequence model)
- Escherichia coli (strain K12 / DH10B): astA (B1XGK8; by sequence model)
- Escherichia coli (strain K12 / MC4100 / BW2952): astA (C4ZZA3; by sequence model)
- Escherichia coli (strain K12): astA (P0AE37)
- Escherichia coli (strain SE11): astA (B6IBG7; by sequence model)
- Escherichia coli (strain SMS-3-5 / SECEC): astA (B1LDY4; by sequence model)
- Escherichia coli (strain UTI89 / UPEC): astA (Q1RB46; by sequence model)
- Escherichia coli O127:H6 (strain E2348/69 / EPEC): astA (B7USC8; by sequence model)
- Escherichia coli O139:H28 (strain E24377A / ETEC): astA (A7ZML5; by sequence model)
- Escherichia coli O157:H7: astA (P0AE38; by sequence model)
- Escherichia coli O157:H7 (strain EC4115 / EHEC): astA (B5YQ34; by sequence model)
- Escherichia coli O17:K52:H18 (strain UMN026 / ExPEC): astA (B7N583; by sequence model)
- Escherichia coli O1:K1 / APEC: astA (A1ABS8; by sequence model)
- Escherichia coli O45:K1 (strain S88 / ExPEC): astA (B7MAV8; by sequence model)
- Escherichia coli O6:H1 (strain CFT073 / ATCC 700928 / UPEC): astA (Q8FH00; by sequence model)
- Escherichia coli O6:K15:H31 (strain 536 / UPEC): astA (Q0TH83; by sequence model)
- Escherichia coli O7:K1 (strain IAI39 / ExPEC): astA (B7NT30; by sequence model)
- Escherichia coli O8 (strain IAI1): astA (B7M1F9; by sequence model)
- Escherichia coli O81 (strain ED1a): astA (B7MVM6; by sequence model)
- Escherichia coli O9:H4 (strain HS): astA (A8A0T9; by sequence model)
- Escherichia fergusonii (strain ATCC 35469 / DSM 13698 / CCUG 18766 / IAM 14443 / JCM 21226 / LMG 7866 / NBRC 102419 / NCTC 12128 / CDC 0568-73): astA (B7LQ45; by sequence model)
- Photorhabdus laumondii subsp. laumondii (strain DSM 15139 / CIP 105565 / TT01) (Photorhabdus luminescens subsp. laumondii): astA (Q7N2G8; by sequence model)
- Pseudomonas aeruginosa (strain ATCC 15692 / DSM 22644 / CIP 104116 / JCM 14847 / LMG 12228 / 1C / PRS 101 / PAO1): astA (P80357); aruG (P80358)
- Salmonella agona (strain SL483): astA (B5F845; by sequence model)
- Salmonella arizonae (strain ATCC BAA-731 / CDC346-86 / RSK2980): astA (A9MFG1; by sequence model)
- Salmonella dublin (strain CT_02021853): astA (B5FJD7; by sequence model)
- Salmonella enteritidis PT4 (strain P125109): astA (B5QWI9; by sequence model)
- Salmonella heidelberg (strain SL476): astA (B4TGE1; by sequence model)
- Salmonella newport (strain SL254): astA (B4T3Z5; by sequence model)
- Salmonella paratyphi A (strain AKU_12601): astA (B5BA71; by sequence model)
- Salmonella paratyphi A (strain ATCC 9150 / SARB42): astA (Q5PHB9; by sequence model)
- Salmonella paratyphi B (strain ATCC BAA-1250 / SPB7): astA (A9N277; by sequence model)
- Salmonella schwarzengrund (strain CVM19633): astA (B4TUC2; by sequence model)
- Salmonella typhi: astA (Q8Z6G0; by sequence model)
- Salmonella typhimurium (strain LT2 / SGSC1412 / ATCC 700720): astA (Q8ZPV1; by sequence model)
- Shigella boydii serotype 18 (strain CDC 3083-94 / BS512): astA (B2U3C9; by sequence model)
- Shigella boydii serotype 4 (strain Sb227): astA (Q321N9; by sequence model)
- Shigella dysenteriae serotype 1 (strain Sd197): astA (Q32G89; by sequence model)
- Shigella flexneri: astA (Q83L52; by sequence model)
- Shigella flexneri serotype 5b (strain 8401): astA (Q0T4V4; by sequence model)
- Shigella sonnei (strain Ss046): astA (Q3Z294; by sequence model)
- Yersinia enterocolitica serotype O:8 / biotype 1B (strain NCTC 13174 / 8081): astA (A1JS43; by sequence model)
- Yersinia pestis: astA (Q9ZC67; by sequence model)
- Yersinia pestis (strain Pestoides F): astA (A4TJU6; by sequence model)
- Yersinia pestis bv. Antiqua (strain Angola): astA (A9QZ62; by sequence model)
- Yersinia pestis bv. Antiqua (strain Antiqua): astA (Q1C8B0; by sequence model)
- Yersinia pseudotuberculosis serotype I (strain IP32953): astA (Q66B20; by sequence model)
- Yersinia pseudotuberculosis serotype IB (strain PB1/+): astA (B2K295; by sequence model)
- Yersinia pseudotuberculosis serotype O:3 (strain YPIII): astA (B1JMD2; by sequence model)

Literature: PMID:144259, PMID:2865249, PMID:9696779, PMID:9393691

Enzyme classification: EC 2.3.1.109, arginine N-succinyltransferase
Gene Ontology function: GO:0008791 L-arginine N-succinyltransferase activity
Cross-references: EcoCyc ARGININE-N-SUCCINYLTRANSFERASE-RXN; MetaCyc ARGININE-N-SUCCINYLTRANSFERASE-RXN; KEGG R00832
Rhea entry RHEA:15185.
